Matrix metalloproteinase-17 (gene MMP17, UniProt Q9ULZ9, HMDBP07806, locus 12q24.3); also called MMP-17, MT-MMP 4, MT4-MMP, MT4MMP, MTMMP4, Membrane-type matrix metalloproteinase 4, Membrane-type-4 matrix metalloproteinase

Organism: Homo sapiens
EC: 3.4.24.-
Location: Lipid-anchor; GPI-anchor; Secreted; extracellular space; Extracellular side; extracellular matrix; Isoform Long:Cell membrane
General function: Involved in metalloendopeptidase activity
Specific function: Endopeptidase that degrades various components of the extracellular matrix, such as fibrin. May be involved in the activation of membrane-bound precursors of growth factors or inflammatory mediators, such as tumor necrosis factor-alpha. May also be involved in tumoral process. Not obvious if able to proteolytically activate progelatinase A. Does not hydrolyze collagen types I, II, III, IV and V, gelatin, fibronectin, laminin, decorin nor alpha1-antitrypsin
Domains: Hemopexin (PF00045), Peptidase_M10 (PF00413), PG_binding_1 (PF01471)

Associated metabolites
Calcium; Marimastat (PMID 10852638, 10669951); Fibrin

Gene Ontology
Component: extracellular matrix; extracellular region part
Function: cation binding; metalloendopeptidase activity; endopeptidase activity; metallopeptidase activity; peptidase activity, acting on l-amino acid peptides; peptidase activity; calcium ion binding; zinc ion binding; transition metal ion binding; hydrolase activity; catalytic activity; binding; metal ion binding; ion binding
Process: macromolecule metabolic process; metabolic process; protein metabolic process; proteolysis

References
PMID 16541075, PMID 10471807, PMID 8640782, PMID 10551873, PMID 10567400, PMID 10543448